A KEGG ortholog group

[Reactions catalysed]
* ATP + Pyruvate + HCO3- <=> ADP + Orthophosphate + Oxaloacetate (R00344)

[Pathways]
* Citrate cycle (TCA cycle) (map00020)
* Pyruvate metabolism (map00620)
* Carbon fixation pathways in prokaryotes (map00720)
* Metabolic pathways (map01100)
* Microbial metabolism in diverse environments (map01120)
* Carbon metabolism (map01200)
* Biosynthesis of amino acids (map01230)

[Modules]
* Reductive citrate cycle (Arnon-Buchanan cycle) (M00173)

[Diseases]
* Pyruvate carboxylase deficiency (H00073)
* Secondary hyperammonemia (H01400)

[Functional classification]
* Enzymes > 6. Ligases > 6.4  Forming carbon-carbon bonds > 6.4.1  Ligases that form carbon-carbon bonds (only sub-subclass identified to date) > 6.4.1.1  this ortholog

This ortholog is pyruvate carboxylase.
KEGG ortholog K01958
Symbol: PC, pyc
EC: 6.4.1.1

[Genes in model organisms]
* Homo sapiens (human): PC
* Mus musculus (house mouse): Pcx
* Drosophila melanogaster (fruit fly): PCB
* Caenorhabditis elegans (nematode): pyc-1
* Saccharomyces cerevisiae (budding yeast): PYC2, PYC1
* Bacillus subtilis subsp. subtilis 168: pycA
* Rattus norvegicus (rat): Pc
* Danio rerio (zebrafish): pcxa, pcxb
* Schizosaccharomyces pombe (fission yeast): pyr1
* Mycobacterium tuberculosis H37Rv: pca

[Cross-references]
* COG: COG1038
* GO: 0004736

[References]
* MacKay N et al. cDNA cloning of human kidney pyruvate carboxylase. Biochem Biophys Res Commun 202:1009-14 (1994) PMID:8048912
* Jitrapakdee S et al. Structure, mechanism and regulation of pyruvate carboxylase. Biochem J 413:369-87 (2008) doi:10.1042/BJ20080709
